Candidate Homo sapiens genes, from OCR of the figure and alias matching: MIR141, MIR1229, MIR34A, MIR1269A, CTNNB1, ZEB1, ZEB2

Caption: Schematic representation of TGF-β receptor and Wnt pathways, indicating the role of miRNAs in Epithelial-to-Mesenchymal Transition (EMT) regulation. Blue boxes indicate EMT inhibitory roles by miRNA, and pink boxes indicate induction of EMT (miR refers to the mature form of microRNA; TF—transcription factor)
Paper: Non-Coding RNA: Architects of Cellular Complexity and Agents of Malignancy. Amil Shah, et al. Genes (Basel). 2026 Mar;17(3). PMC13025929, F5
Pathway figure: TGFB receptor and Wnt pathways, indicating the role of miRNAs in Epithelial-to-Mesenchymal Transition (EMT) regulation
